Terpenoid backbone biosynthesis in Corynebacterium striatum
Subsystem of iCstr1115FB23 (BioModels MODEL2304270002), a genome-scale metabolic model of Corynebacterium striatum. It holds 12 reactions and 11 genes.

1. Acetyl-CoA C-acetyltransferase (ACACT1r), EC 2.3.1.9
   2 Acetyl-CoA <=> Acetoacetyl-CoA + Coenzyme A  (default)
   Genes: I6I72_RS07995 or I6I72_RS02460 or I6I72_RS03815

2. 1-deoxy-D-xylulose 5-phosphate synthase (DXPS), EC 2.2.1.7
   Glyceraldehyde 3-phosphate + H+ + Pyruvate => CO2 + 1-deoxy-D-xylulose 5-phosphate  (default)
   Genes: dxs

3. 1-deoxy-D-xylulose reductoisomerase (DXPRIi), EC 1.1.1.267
   1-deoxy-D-xylulose 5-phosphate + H+ + Nicotinamide adenine dinucleotide phosphate - reduced => 2-C-methyl-D-erythritol 4-phosphate + Nicotinamide adenine dinucleotide phosphate  (default)
   Genes: dxr

4. 2-C-methyl-D-erythritol 4-phosphate cytidylyltransferase (MEPCT), EC 2.7.7.60
   2-C-methyl-D-erythritol 4-phosphate + CTP + H+ => 4-(cytidine 5'-diphospho)-2-C-methyl-D-erythritol + Diphosphate  (default)
   Genes: ispD

5. 4-(cytidine 5'-diphospho)-2-C-methyl-D-erythritol kinase (CDPMEK), EC 2.7.1.148
   4-(cytidine 5'-diphospho)-2-C-methyl-D-erythritol + ATP => 2-phospho-4-(cytidine 5'-diphospho)-2-C-methyl-D-erythritol + ADP + H+  (default)
   Genes: I6I72_RS02550

6. 2-C-methyl-D-erythritol 2,4-cyclodiphosphate synthase (MECDPS), EC 4.6.1.12
   2-phospho-4-(cytidine 5'-diphospho)-2-C-methyl-D-erythritol => 2-C-methyl-D-erythritol 2,4-cyclodiphosphate + CMP  (default)
   Genes: ispF

7. Isopentenyl-diphosphate D-isomerase (IPDDI), EC 5.3.3.2
   Isopentenyl diphosphate <=> Dimethylallyl diphosphate  (default)
   Genes: idi

8. Dimethylallyltranstransferase (DMATT), EC 2.5.1.1
   Dimethylallyl diphosphate + Isopentenyl diphosphate => Geranyl diphosphate + Diphosphate  (default)
   Genes: I6I72_RS11600

9. Geranyltranstransferase (GRTT), EC 2.5.1.10
   Geranyl diphosphate + Isopentenyl diphosphate => Farnesyl diphosphate + Diphosphate  (default)
   Genes: I6I72_RS02190

10. Decaprenyl synthase (DPPS), EC 2.5.1.91
   Farnesyl diphosphate + 7 Isopentenyl diphosphate => All trans Decaprenyl diphosphate + 7 Diphosphate  (default)

11. Farnesyltranstransferase (FRTT), EC 2.5.1.29
   Farnesyl diphosphate + Isopentenyl diphosphate => Geranylgeranyl diphosphate + Diphosphate  (default)
   Genes: I6I72_RS11600

12. Octaprenyl pyrophosphate synthase (OCTDPS), EC 2.5.1.90
   Farnesyl diphosphate + 5 Isopentenyl diphosphate + H+ => All-trans-Octaprenyl diphosphate + 5 Diphosphate  (default)

Genes: I6I72_RS07995, I6I72_RS02460, I6I72_RS03815, I6I72_RS02550, I6I72_RS11600, dxr, dxs, I6I72_RS02190, idi, ispF, ispD